# Heparan-sulfate 6-O-sulfotransferase 3 (gene HS6ST3, UniProt Q8IZP7, HMDBP03301, locus 13q32.1); also called HS6ST-3

Organism: Homo sapiens
Type: enzyme
EC: 2.8.2.-
Location: Membrane; Single-pass type II membrane protein (Potential)
General function: Involved in sulfotransferase activity
Specific function: 6-O-sulfation enzyme which catalyzes the transfer of sulfate from 3'-phosphoadenosine 5'-phosphosulfate (PAPS) to position 6 of the N-sulfoglucosamine residue (GlcNS) of heparan sulfate.
Domains: Sulfotransfer_2 (PF03567)

## Reactions
Phosphoadenosine phosphosulfate + [heparan sulfate]-glucosamine = Adenosine 3',5'-diphosphate + [heparan sulfate]-glucosamine 6-sulfate (experimental data)

## Pathways
Glycosaminoglycan biosynthesis - heparan sulfate / heparin (map00534)

## Associated metabolites
Phosphoadenosine phosphosulfate; Adenosine 3',5'-diphosphate

## Gene Ontology
Cellular component: integral to membrane
Component: membrane part; intrinsic to membrane; integral to membrane; cell part
Function: catalytic activity; transferase activity, transferring sulfur-containing groups; sulfotransferase activity; transferase activity
Molecular function: sulfotransferase activity
Process: metabolic process; carbohydrate biosynthetic process; primary metabolic process; carbohydrate metabolic process

## References
PMID 17974005, PMID 15057823